Regulon: GlmR regulon
Organism: Shewanella woodyi ATCC 51908
Source: RegPrecise 3
Regulator type: Transcription factor
Regulation mode: repressor
Size: 2 genes in 1 operons
Method: comparative genomics reconstruction; positions are relative to the first gene's start codon
Biological process: Lipopolysaccharide biosynthesis
Effector: Glucosamine-6-phosphate
Regulator family: DeoR
Regulator locus tag: Swoo_4893
Regulog: GlmR - Shewanellaceae

Regulated operons:
- glmR-glmS. Site: ATCTTTCGAAACGAAACTT at -33 (score 6.4). Genes: glmR (Swoo_4893): Transcriptional regulator of glmS gene, DeoR family; glmS (Swoo_4892): Glucosamine--fructose-6-phosphate aminotransferase [isomerizing] (EC 2.6.1.16).
